Spro_0637 regulon
Serratia proteamaculans 568, RegPrecise 3

Regulator family: GntR/Others
Regulator locus tag: Spro_0637
Regulog: Spro_0637 - Enterobacteriales
Regulator type: Transcription factor
Size: 8 genes in 2 operons
Method: comparative genomics reconstruction; positions are relative to the first gene's start codon

Regulated operons:
Operon Spro_0638-mhpD-COG4948-Spro_0641-Spro_0642-Spro_0643-fucP
  Sites: AAAGGCCTGACCTTT at -65 (score 4.7); AATGGCCTGACCATT at -40 (score 4.9)
  Spro_0638: 2-keto-3-deoxy-L-fuconate dehydrogenase
  mhpD (Spro_0639): 2,4-diketo-3-deoxy-L-fuconate hydrolase
  COG4948 (Spro_0640): L-fuconate dehydratase (EC 4.2.1.68)
  Spro_0641: L-fuconolactone hydrolase
  Spro_0642: 2-keto-3-deoxy-L-fuconate dehydrogenase
  Spro_0643: Possible alternative L-fucose mutarotase
  fucP (Spro_0644): L-fucose transporter
Operon Spro_0637
  Sites: AATGGTCAGGCCATT at -210 (score 4.9); AAAGGTCAGGCCTTT at -185 (score 4.7)
  Spro_0637: Transcriptional regulator, GntR family
